Pathway figure: FBXW7A attenuates inflammatory signalling by downregulating C/EBPD and its target gene Tlr4
Paper: FBXW7α attenuates inflammatory signalling by downregulating C/EBPδ and its target gene Tlr4. Kuppusamy Balamurugan, et al. Nat Commun. 2013;4:1662-1662. PMC3625980, F7
Possible Homo sapiens genes, matched automatically to the figure's text: TLR4, NOTCH1, MTOR
Possible Mus musculus genes, matched automatically to the figure's text: Notch1, Mtor, Hif1a

Caption: The shaded boxes indicate the elements of this pathway that were identified in this study.
